aldoxime dehydratase
KEGG ortholog K01773
Symbol: CYP71B40_41
EC: 4.99.1.-

Functional classification:
KEGG Orthology (KO) > Brite Hierarchies > Protein families: metabolism > Cytochrome P450
Cytochrome P450 > Cytochrome P450, plant type > CYP71 family

References:
Irmisch S et al. Herbivore-induced poplar cytochrome P450 enzymes of the CYP71 family convert aldoximes to nitriles which repel a generalist caterpillar. Plant J 80:1095-107 (2014) PMID:25335755 [CYP71B40 CYP71B41]
